EC 1.4.3.2: L-amino-acid oxidase (BRENDA) (part 2 of 9)

Hayes, M.B.; Wellner, D. Microheterogeneity of L-amino acid oxidase. Separation of multiple components by polyacrylamide gel electrofucusing (1969), J. Biol. Chem., 244, 6636-6644.
Organisms: Crotalus adamanteus
Protein: eastern diamondback rattlesnake, multiple electrophoretic components
Substrates and products: L-amino acid + H2O + O2 -> 2-oxo acid + NH3 + H2O2
Source tissue: blood; venom

Page, D.S.; Van Etten, R.L. L-Amino-acid oxidase. I. Effect of pH (1969), Biochim. Biophys. Acta, 191, 38-45.
Organisms: Crotalus adamanteus
Substrates and products: L-amino acid + H2O + O2 -> 2-oxo acid + NH3 + H2O2
KM: effect of pH on Km

Nakano, M.; Saga, M.; Tsutsumi, Y. Distribution and immunochemical properties of rat kidney L-amino-acid oxidase, with a note on peroxisomes (1969), Biochim. Biophys. Acta, 185, 19-30.
Organisms: Rattus norvegicus
Substrates and products: L-amino acid + H2O + O2 -> 2-oxo acid + NH3 + H2O2
Localisation: peroxisome; soluble
Source tissue: kidney

Porter, D.J.T.; Bright, H.J. Location of hydrogen transfer steps in the mechanism of reduction of L-amino acid oxidase (1969), Biochem. Biophys. Res. Commun., 36, 209-214.
Organisms: Crotalus adamanteus
Reaction and mechanism: an L-amino acid + H2O + O2 = a 2-oxo carboxylate + NH3 + H2O2 (mechanism)
Substrates and products: L-amino acid + H2O + O2 -> 2-oxo acid + NH3 + H2O2

Miller, C.H.; Duerre, J.A. Oxidative deamination of S-adenosyl-L-homocysteine by rat kidney L-amino acid oxidase (1969), J. Biol. Chem., 244, 4273-4276.
Organisms: Rattus norvegicus
Substrates and products: L-amino acid + H2O + O2 -> 2-oxo acid + NH3 + H2O2; S-adenosyl-L-homocysteine + H2O + O2 -> 4-thioadenosyl-2-oxobutyrate + NH3 + H2O2
KM: 24.8 mM for S-adenosyl-L-homocysteine
Specific activity: enzyme assays
Source tissue: kidney; liver
pH optimum: 8.8-9.2 (S-adenosyl-L-homocysteine)

De Kok, A.; Rawitch, A.B. Studies on L-amino acid oxidase. II. Dissociation and characterization of its subunits (1969), Biochemistry, 8, 1405-1411.
Organisms: Crotalus adamanteus
Substrates and products: L-amino acid + H2O + O2 -> 2-oxo acid + NH3 + H2O2
Source tissue: venom
Post-translational modification: glycoprotein
Subunits: dimer (2 * 70000, sedimentation equilibrium in presence of 6 M guanidine hydrochloride, 2 types of polypeptide chains)
Molecular weight: 70000 Da (2 * 70000, sedimentation equilibrium in presence of 6 M guanidine hydrochloride, 2 types of polypeptide chains); 130000-140000 Da (sedimentation equilibrium)

Nakano, M.; Tarutani, O.; Danowski, T.S. Molecular weight of mammalian L-amino-acid oxidase from rat kidney (1968), Biochim. Biophys. Acta, 168, 156-157.
Organisms: Rattus norvegicus
Substrates and products: L-amino acid + H2O + O2 -> 2-oxo acid + NH3 + H2O2
Cofactors: FMN (6 mol of FMN per mol of enzyme)
Source tissue: kidney
Molecular weight: 310000-314000 Da (high speed equilibrium method, gel filtration)

De Kok, A.; Veeger, C. Studies on L-amino-acid oxidase. I. Effects of pH and competitive inhibitors (1968), Biochim. Biophys. Acta, 167, 35-47.
Organisms: Crotalus adamanteus
Substrates and products: L-amino acid + H2O + O2 -> 2-oxo acid + NH3 + H2O2
Inhibitors (-): aromatic carboxylates (competitive); benzoate; D-mandelate; L-Mandelate; m-Aminobenzoate; m-chlorobenzoate; m-fluorobenzoate; m-Hydroxybenzoate; m-Nitrobenzoate; Mandelate; o-aminobenzoate; o-chlorobenzoate; o-fluorobenzoate; o-hydroxybenzoate; o-mercaptobenzoate; o-Nitrobenzoate; orthanilic acid; p-Aminobenzoate; p-Chlorobenzoate; p-fluorobenzoate; p-hydroxybenzoate; p-nitrobenzoate
Ki: 0.15 mM for m-chlorobenzoate; 0.34 mM for m-Nitrobenzoate; 0.37 mM for m-fluorobenzoate; 0.42 mM for o-aminobenzoate; 0.7 mM for p-Chlorobenzoate; 0.86 mM for o-Nitrobenzoate; 1 mM for o-chlorobenzoate; 1 mM for o-mercaptobenzoate; 1.2 mM for orthanilic acid; 1.3 mM for p-fluorobenzoate; 1.4 mM for p-Aminobenzoate; 1.4 mM for o-fluorobenzoate; 1.6 mM for m-Aminobenzoate; 1.7 mM for benzoate; 2.1 mM for m-Hydroxybenzoate; 2.2 mM for o-hydroxybenzoate; 2.3 mM for p-hydroxybenzoate; 2.3 mM for p-nitrobenzoate; 11 mM for L-Mandelate; 11 mM for D-mandelate
Source tissue: venom

Koster, J.K.; Veeger, C. The relation between temperature-inducible allosteric effects and the activation energies of amino-acid oxidases (1968), Biochim. Biophys. Acta, 167, 48-63.
Organisms: Crotalus adamanteus
Reaction and mechanism: an L-amino acid + H2O + O2 = a 2-oxo carboxylate + NH3 + H2O2 (allosteric effects, activation energy)
Substrates and products: L-amino acid + H2O + O2 -> 2-oxo acid + NH3 + H2O2
Inhibitors (-): benzoate (and derivatives); substrate inhibition

Shinwari, M.A.; Falconer, I.R. Naturally occuring inhibition and activation of avian liver L-amino acid oxidase (1967), Biochem. J., 104, 538-548.
Organisms: Gallus gallus
Substrates and products: L-amino acid + H2O + O2 -> 2-oxo acid + NH3 + H2O2; L-leucine + H2O + O2 <=> 4-methyl-2-oxopentanoate + NH3 + H2O2
Inhibitors (-): naturally occuring inhibitors
KM: 1 mM for L-leucine
Source tissue: liver
pH optimum: 6.6 (L-leucine)

Nakano, M.; Tsutsumi, Y.; Danowski, T.S. Crystalline L-amino-acid oxidase from the soluble fraction of rat-kidney cells (1967), Biochim. Biophys. Acta, 139, 40-48.
Organisms: Rattus norvegicus
Substrates and products: alpha-hydroxyisocaproic acid + H2O + O2 -> 2-oxo-4-methylpentanoic acid + NH3 + H2O2; alpha-hydroxyvaleric acid + H2O + O2 -> 2-oxopentanoic acid + NH3 + H2O2; hydroxyisovaleric acid + H2O + O2 -> ? + NH3 + H2O2; L-amino acid + H2O + O2 -> 2-oxo acid + NH3 + H2O2; L-lactic acid + H2O + O2 -> pyruvate + NH3 + H2O2; L-leucine + H2O + O2 -> 4-methyl-2-oxopentanoic acid + NH3 + H2O2; L-methionine + H2O + O2 -> 4-methylsulfanyl-2-oxobutanoate + NH3 + H2O2; L-phenylalanine + H2O + O2 -> phenylpyruvate + NH3 + H2O2; L-tryptophan + H2O + O2 -> indole-3-pyruvate + NH3 + H2O2; mandelic acid + H2O + O2 -> phenylpyruvate + NH3 + H2O2
Cofactors: FMN
Inhibitors (-): Benzenearsonic acid; p-chloromercuribenzoate
Specific activity: 1.98 µmol/min/mg
Localisation: mitochondrion; soluble
Source tissue: kidney
Thermal stability: 45 °C (5 min, stable); 51 °C (5 min, inactivation above 51°C); 71 °C (5 min, complete inactivation)

Sikora, L.; Marzluf, G.A. Regulation of L-amino acid oxidase and of D-amino acid oxidase in Neurospora crassa (1982), Mol. Gen. Genet., 186, 33-39.
Organisms: Neurospora crassa
Protein: inducible, expression in cells derepressed for nitrogen in presence of an amino acid, intracellular and extracellular location
Substrates and products: L-amino acid + H2O + O2 -> 2-oxo acid + NH3 + H2O2

Cooper, A.J.L.; Meister, A. Action of liver glutamine transaminase and L-amino acid oxidase on several glutamine analogs. Preparation and properties of the 4-S, O, and NH analogs of alpha-ketoglutaramic acid (1973), J. Biol. Chem., 248, 8499-8505.
Organisms: Crotalus adamanteus
Substrates and products: L-albizziin + H2O + O2 -> alpha-keto-beta-ureidopropionic acid + NH3 + H2O2 (L-alpha-amino-beta-ureidopropionic acid); L-amino acid + H2O + O2 -> 2-oxo acid + NH3 + H2O2; O-carbamoyl-L-serine + H2O + O2 -> 3-O-carbamoyl-2-keto-propionic acid + NH3 + H2O2; S-carbamoyl-L-cysteine + H2O + O2 -> 3-thiocarbamoyl-2-keto-propionic acid + NH3 + H2O2
Source tissue: venom

Pistorius, E.K. Further evidence for a functional relationship between L-amino acid oxidase activity and photosynthetic oxygen evolution in Anacystis nidulans. Effect of chloride on the two reactions (1985), Z. Naturforsch. C, 40, 806-813.
Organisms: Synechococcus elongatus PCC 7942 = FACHB-805
Protein: Synechococcus leopoliensis (blue-green algae)
Natural substrates and products: L-amino acid + H2O + O2 -> 2-oxo acid + NH3 + H2O2 (involved in the water-splitting reaction of photosystem II)
Substrates and products: L-amino acid + H2O + O2 -> 2-oxo acid + NH3 + H2O2
Inhibitors (-): Ca2+ (CaCl2, Ca(OOCCH3)2); K+ (KCl, K(OOCH3)); La3+ (LaCl3, La(OOCCH3)3); Mn2+; inhibition by cations increases in alkaline pH, inhibition by anions increases in acidic pH; Na+ (sodium salts, order of effectiveness: SCN-, NO3-, Cl-, Br-, I-, F-, HCOO-, CH3COO-); NH4+; Zn2+

Pistorius, E.K. Effects of Mn2+, Ca2+ and chlorpromazine on photosystem II of Anacystis nidulans. An attempt to establish a functional relationship of amino acid oxidase to photosystem II (1983), Eur. J. Biochem., 135, 217-222.
Organisms: Synechococcus elongatus PCC 7942 = FACHB-805
Protein: Synechococcus leopoliensis (blue-green algae)
Natural substrates and products: L-amino acid + H2O + O2 -> 2-oxo acid + NH3 + H2O2 (functional in photosynthetic and respiratory activities as well as in L-arginine degradation)
Substrates and products: L-amino acid + H2O + O2 -> 2-oxo acid + NH3 + H2O2
Inhibitors (-): Ca2+ (inhibition can be relieved by L-arginine); Chloropromazine (inhibition can be relieved by L-arginine)

Pistorius, E.K.; Voss, H. Some properties of a basic L-amino-acid oxidase from Anacystis nidulans (1980), Biochim. Biophys. Acta, 611, 227-240.
Organisms: Synechococcus elongatus PCC 7942 = FACHB-805
Protein: Synechococcus leopoliensis (blue-green algae)
Substrates and products: L-amino acid + H2O + O2 -> 2-oxo acid + NH3 + H2O2; L-arginine + H2O + O2 -> 2-oxo-5-guanidinovaleric acid + NH3 + H2O2; L-histidine + H2O + O2 -> 3-(1H-imidazol-4-yl)-2-oxopropionic acid + NH3 + H2O2; L-lysine + H2O + O2 -> 6-amino-2-oxohexanoic acid + NH3 + H2O2; L-ornithine + H2O + O2 -> 2-oxo-5-aminopentanoate + NH3 + H2O2
Cofactors: FAD (1 mol of FAD per mol of enzyme)
Inhibitors (-): 2-naphthol; Ba2+; bathophenanthroline disulfonic acid; Ca2+; Cd2+; Co2+; Cu2+; Mg2+ (EDTA, ATP and ADP, but not AMP can overcome inhibition); Mn2+; Ni2+; nordihydroguaiaretic acid; o-phenanthroline; Sodium azide; Sr2+; Zn2+
Specific activity: 120 µmol/min/mg
Subunits: dimer (2 * 49000, SDS-PAGE)
Molecular weight: 49000 Da (2 * 49000, SDS-PAGE); 98000 Da (gel filtration)

Löffelhardt, W. The biosynthesis of phenylacetic acids in the bluegreen alga anacystis nidulans: Evidence for the involvement of a thylakoid-bound L-amino acid oxidase (1977), Z. Naturforsch. C, 32, 345-350.
Organisms: Synechococcus elongatus PCC 7942 = FACHB-805, Synechococcus
Protein: leopoliensis (blue-green algae) [Synechococcus]
Natural substrates and products: L-amino acid + H2O + O2; comment, then products: first step in reaction sequence of formation of phenylacetic acid from L-phenylalanine 2-oxo acid + NH3 + H2O2 [Synechococcus elongatus PCC 7942 = FACHB-805]
Substrates and products: L-amino acid + H2O + O2 -> 2-oxo acid + NH3 + H2O2 [Synechococcus elongatus PCC 7942 = FACHB-805]; L-amino acid + H2O + O2 first step in reaction sequence of formation of phenylacetic acid from L-phenylalanine; products: 2-oxo acid + NH3 + H2O2 [Synechococcus elongatus PCC 7942 = FACHB-805]
Localisation: membrane photosynthetic membranes [Synechococcus elongatus PCC 7942 = FACHB-805]

Pistorius, E.K.; Kertsch, R.; Faby, S. Investigations abuot various possible functions of the L-amino acid oxidase in the cyanobacterium Anacystis nidulans (1989), Z. Naturforsch. C, 44, 370-377.
Organisms: Synechococcus elongatus PCC 7942 = FACHB-805
Protein: Synechococcus leopoliensis (blue-green algae)
Natural substrates and products: L-amino acid + H2O + O2 -> 2-oxo acid + NH3 + H2O2 (functional in photosynthetic and respiratory activities as well as in L-arginine degradation)
Substrates and products: L-amino acid + H2O + O2 -> 2-oxo acid + NH3 + H2O2

Meyer, R.; Pistorius, E.K. Some properties of photosystem II preparations from the cyanobacterium Synechococcus sp. - presence of an L-amino acid oxidase in photosystem II complexes from Synechococcus sp. (1987), Biochim. Biophys. Acta, 893, 426-433.
Organisms: Synechococcus sp.
Reaction and mechanism: an L-amino acid + H2O + O2 = a 2-oxo carboxylate + NH3 + H2O2 (mechanism)
Natural substrates and products: L-amino acid + H2O + O2 -> 2-oxo acid + NH3 + H2O2 (involved in the water-splitting reaction of photosystem II)
Substrates and products: L-amino acid + H2O + O2 -> 2-oxo acid + NH3 + H2O2

Cooper, A.J.L.; Meister, A. Enzymatic oxidation of L-homocysteine (1985), Arch. Biochem. Biophys., 239, 556-566.
Organisms: snake
Substrates and products: L-amino acid + H2O + O2 -> 2-oxo acid + NH3 + H2O2; L-homocysteine + H2O + O2 -> 4-thio-2-ketobutyric acid + NH3 + H2O2

Christman, M.F.; Cardenas, J.M. Essential arginine residues occur in or near the catalytic site of L-amino acid oxidase (1982), Experientia, 38, 537-538.
Organisms: snake
Substrates and products: L-amino acid + H2O + O2 -> 2-oxo acid + NH3 + H2O2
Inhibitors (-): Butanedione (good substrates but not poor substrates protect against inactivation); not: 5,5-dithiobis-(2-nitrobenzoic acid), trinitrobenzene sulfonic acid

Vallon, O.; Bulte, L.; Kuras, R.; Olive, J.; Wollman, F.A. Extensive accumulation of an extracellular L-amino acid oxidase during gametogenesis of Chlamydomonas reinhardtii (1993), Eur. J. Biochem., 215, 351-360.
Organisms: Chlamydomonas reinhardtii
Natural substrates and products: L-amino acid + H2O + O2 -> 2-oxo acid + NH3 + H2O2 (operates as scavanger of ammonium from extracellular amino acids)
Substrates and products: L-amino acid + H2O + O2 -> 2-oxo acid + NH3 + H2O2 (all amino acids except cysteine); S-ribosyl-L-homocysteine + H2O + O2 <=> 4-thioribosyl-2-oxobutyrate + NH3 + H2O2
Cofactors: FAD (non-covalently bound)
Activators (+): CaCl2 (2 mM, 50% activation)
Inhibitors (-): EDTA (10 mM, 90% inhibition); hydroxylamine (5 mM, 75% inhibition); KCN (10 mM, complete inhibition); NaF (10 mM, 85% inhibition); Thiosemicarbazide (5 mM, 40% inhibition)
KM: 2.2 mM for S-ribosyl-L-homocysteine
Specific activity: 1.4 µmol/min/mg (glycine); 4.4 µmol/min/mg (L-threonine); 4.9 µmol/min/mg (L-aspartate); 6 µmol/min/mg (L-glutamate); 12.5 µmol/min/mg (L-histidine); 14.4 µmol/min/mg (L-valine); 14.8 µmol/min/mg (L-tyrosine); 15.5 µmol/min/mg (L-tryptophan); 16.6 µmol/min/mg (L-arginine); 17 µmol/min/mg (L-isoleucine); 17.4 µmol/min/mg (S-adenosy-L-cysteine); 17.8 µmol/min/mg (L-alanine); 18.4 µmol/min/mg (L-asparagine); 18.8 µmol/min/mg (L-leucine); 18.9 µmol/min/mg (L-lysine); 20.4 µmol/min/mg (L-cystine); 21.4 µmol/min/mg (L-ornithine); 24.2 µmol/min/mg (L-serine); 24.3 µmol/min/mg (L-methionine); 25.2 µmol/min/mg (S-adenosyl-L-homocysteine); 26.5 µmol/min/mg (L-phenylalanine); 26.5 µmol/min/mg (L-ethionine); 30.5 µmol/min/mg (L-methionine sulfoximine); 39.5 µmol/min/mg (L-glutamine)
Localisation: periplasm
Post-translational modification: glycoprotein (both polypeptide chains are glycosylated)
Subunits: oligomer (Malpha, ? * 66000, Mbeta, ? * 66000 + ? * 135000, latter polypeptide not required for amino acid oxidase activity)
Molecular weight: 66000 Da (Malpha, ? * 66000, Mbeta, ? * 66000 + ? * 135000, latter polypeptide not required for amino acid oxidase activity); 135000 Da (Malpha, ? * 66000, Mbeta, ? * 66000 + ? * 135000, latter polypeptide not required for amino acid oxidase activity); 900000-1000000 Da (form Malpha, gel filtration, sedimentation equilibrium); 1200000-1300000 Da (form Mbeta, gel filtration, sedimentation equilibrium)
pH optimum: 9 (broad optimum)

Macheroux, P.; Seth, O.; Bollschweiler, C.; Schwarz, M.; Kurfurst, M.; Au, L.C.; Ghisla, S. L-Amino-acid oxidase from the Malayan pit viper Calloselasma rhodostoma: comparative sequence analysis and characterization of active and inactive forms of the enzyme (2001), Eur. J. Biochem., 268, 1679-1686.
Organisms: Calloselasma rhodostoma
Substrates and products: L-amino acid + H2O + O2 -> 2-oxo acid + NH3 + H2O2; L-leucine + H2O + O2 -> 4-methyl-2-oxopentanoic acid + NH3 + H2O2
Cofactors: FAD
Inhibitors (-): anthranilate (competitive)
KM: 0.56 mM for L-leucine
pH stability: 7 (at pH above neutrality reversible inactivation)
Thermal stability: freezing causes reversible inactivation

Geyer, A.; Fitzpatrick, T.B.; Pawelek, P.D.; Kitzing, K.; Vrielink, A.; Ghisla, S.; Macheroux, P. Structure and characterization of the glycan moiety of L-amino-acid oxidase from the Malayan pit viper Calloselasma rhodostoma (2001), Eur. J. Biochem., 268, 4044-4053.
Organisms: Calloselasma rhodostoma
Substrates and products: L-amino acid + H2O + O2 -> 2-oxo acid + NH3 + H2O2
Post-translational modification: glycoprotein (glycan is a bis-sialylated, biantennary, core-fucosylated dodecasaccharide)

Sun, Y.; Nonobe, E.; Kobayashi, Y.; Kuraishi, T.; Aoki, F.; Yamamoto, K.; Sakai, S. Characterization and expression of L-amino acid oxidase of mouse milk (2002), J. Biol. Chem., 277, 19080-19086.
Organisms: Mus musculus
Protein: Il4i1 (O09046) (milk)
Natural substrates and products: L-amino acid + H2O + O2 -> 2-oxo acid + NH3 + H2O2 (responsible for killing bacteria in the mammary gland)
Substrates and products: L-amino acid + H2O + O2 -> 2-oxo acid + NH3 + H2O2; reacts in decreasing order Phe, Met,Tyr, Cys, Leu, His, other amino acids
Subunits: dimer (2 * 60000, SDS-PAGE)
Molecular weight: 60000 Da (2 * 60000, SDS-PAGE); 113000 Da (gel filtration)

Pawelek, P.D.; Cheah, J.; Coulombe, R.; Macheroux, P.; Ghisla, S.; Vrielink, A. The structure of L-amino acid oxidase reveals the substrate trajectory into an enantiomerically conserved active site (2000), EMBO J., 19, 4204-4215.
Organisms: Calloselasma rhodostoma
Post-translational modification: glycoprotein
Crystal structure: in presence of citrate and o-aminobenzoate, comparison with D-amino acid oxidases

Ponnudurai, G.; Chung, M.C.; Tan, N.H. Purification and properties of the L-amino acid oxidase from Malayan pit viper (Calloselasma rhodostoma) venom (1994), Arch. Biochem. Biophys., 313, 373-378.
Organisms: Calloselasma rhodostoma
Substrates and products: L-alanine + H2O + O2 <=> pyruvate + NH3 + H2O2; L-aminobutyric acid + H2O + O2 <=> 2-oxobutyrate + NH3 + H2O2; L-arginine + H2O + O2 <=> 5-guanidino-2-oxopentanoate + NH3 + H2O2; L-asparagine + H2O + O2 <=> alpha-ketosuccinamic acid + NH3 + H2O2; L-glutamine + H2O + O2 <=> 2-oxoglutaramate + NH3 + H2O2; L-histidine + H2O + O2 <=> 2-oxo-3-[4-imidazolyl]-propanoate + NH3 + H2O2; L-isoleucine + H2O + O2 <=> 3-methyl-2-oxopentanoate + NH3 + H2O2; L-leucine + H2O + O2 -> 4-methyl-2-oxopentanoic acid + NH3 + H2O2; L-lysine + H2O + O2 <=> 6-amino-2-oxohexanoate + NH3 + H2O2; L-methionine + H2O + O2 -> 4-methylsulfanyl-2-oxobutanoate + NH3 + H2O2; L-norleucine + H2O + O2 <=> 2-oxohexanoate + NH3 + H2O2; L-norvaline + H2O + O2 -> 2-oxo-valeric acid + NH3 + NADH + NH3 + H2O2; L-ornithine + H2O + O2 <=> 5-amino-2-oxopentanoate + NH3 + H2O2; L-phenylalanine + H2O + O2 -> phenylpyruvate + NH3 + H2O2; L-tryptophan + H2O + O2 -> 3-indole-2-oxopropanoate + NH3 + H2O2
Cofactors: FMN (2 mol of FMN per mol of enzyme)
KM: 0.05 mM for L-phenylalanine; 0.08 mM for L-tryptophan; 0.13 mM for L-norleucine; 0.24 mM for L-methionine; 0.63 mM for L-leucine; 0.8 mM for L-isoleucine; 0.91 mM for L-norvaline; 2 mM for L-arginine; 2.5 mM for L-asparagine; 2.5 mM for L-histidine; 5 mM for L-aminobutyric acid; 8 mM for L-glutamine; 10 mM for L-lysine; 12.5 mM for L-alanine; 13.3 mM for L-ornithine
Post-translational modification: glycoprotein
Subunits: dimer (2 * 66000, SDS-PAGE)
Molecular weight: 66000 Da (2 * 66000, SDS-PAGE); 132000 Da (gel filtration)

Ali, S.A.; Stoeva, S.; Abbasi, A.; Alam, J.M.; Kayed, R.; Faigle, M.; Neumeister, B.; Voelter, W. Isolation, structural, and functional characterization of an apoptosis-inducing L-amino acid oxidase from leaf-nosed viper (Eristocophis macmahoni) snake venom (2000), Arch. Biochem. Biophys., 384, 216-226.
Organisms: Eristicophis macmahoni
Substrates and products: L-amino acid + H2O + O2 -> 2-oxo acid + NH3 + H2O2; L-leucine + H2O + O2 -> 4-methyl-2-oxopentanoic acid + NH3 + H2O2; shows apoptosis-inducing activity in cell cultures
Molecular weight: 59000 Da (matrix-assisted laser desorption/ionization mass spectroscopy)

Souza, D.H.F.; Eugenio, L.M.; Fletcher, J.E.; Jiang, M.S.; Garratt, R.C.; Oliva, G.; Selistre-de-Araujo, H.S. Isolation and structural characterization of a cytotoxic L-amino acid oxidase from Agkistrodon contortrix laticinctus snake venom: Preliminary crystallographic data (1999), Arch. Biochem. Biophys., 368, 285-290.
Organisms: Agkistrodon contortrix laticinctus
Protein: venom
Substrates and products: L-amino acid + H2O + O2 -> 2-oxo acid + NH3 + H2O2; L-leucine + H2O + O2 -> 4-methyl-2-oxopentanoic acid + NH3 + H2O2 (no reaction with D-leucine); shows apoptosis-inducing activity in cell cultures
Specific activity: 159 µmol/min/mg (L-alanine); 272 µmol/min/mg (L-histidine); 282 µmol/min/mg (L-tryptophan); 564 µmol/min/mg (L-leucine); 590 µmol/min/mg (L-arginine); 751 µmol/min/mg (L-valine); 772 µmol/min/mg (L-methionine); 776 µmol/min/mg (L-phenylalanine); 868 µmol/min/mg (L-isoleucine)
Subunits: dimer (2 * 60000, SDS-PAGE)
Molecular weight: 12000 Da (gel filtration); 60000 Da (2 * 60000, SDS-PAGE)

Calderon, J.; Olvera, L.; Martinez, L.M.; Davila, G. A Neurospora crassa mutant altered in the regulation of L-amino acid oxidase (1997), Microbiology, 143, 1969-1974.
Organisms: Neurospora crassa
Substrates and products: L-amino acid + H2O + O2 -> 2-oxo acid + NH3 + H2O2
Variants: gln-1bR8, mutant altered in the regulation of L-amino acid oxidase

Pessatti, M.; Fontana, J.D.; Furtado, M.F.; Guimaraes, M.F.; Zanette, L.R.; Costa, W.T.; Baron, M. Screening of Bothrops snake venoms for L-amino acid oxidase activity (1995), Appl. Biochem. Biotechnol., 51-52, 197-210.
Organisms: Bothrops sp.
Protein: venom
Substrates and products: L-amino acid + H2O + O2 -> 2-oxo acid + NH3 + H2O2; L-leucine + H2O + O2 -> 4-methyl-2-oxopentanoic acid + NH3 + H2O2 (high reaction rate); L-methionine + H2O + O2 -> 4-methylsulfanyl-2-oxobutanoate + NH3 + H2O2 (high reaction rate); L-phenylalanine + H2O + O2 -> phenylpyruvate + NH3 + H2O2 (high reaction rate); L-tryptophan + H2O + O2 -> indole-3-pyruvate + NH3 + H2O2 (high reaction rate)
Cofactors: FAD
Specific activity: activity in 19 different genus Bothrops venoms

Brearley, G.M.; Price, C.P.; Atkinson, T.; Hammond, P.M. Purification and partial characterization of a broad-range L-amino acid oxidase from Bacillus carotarum 2Pfa isolated from soil (1994), Appl. Microbiol. Biotechnol., 41, 670-676.
Organisms: Bacillus carotarum, Bacillus carotarum 2Pfa
Protein: 2Pfa [Bacillus carotarum, Bacillus carotarum 2Pfa]
Substrates and products: L-amino acid + H2O + O2 -> 2-oxo acid + NH3 + H2O2 [Bacillus carotarum, Bacillus carotarum 2Pfa]; L-arginine + H2O + O2 -> 2-oxo-5-guanidinovaleric acid + NH3 + H2O2 [Bacillus carotarum, Bacillus carotarum 2Pfa]; L-asparagine + H2O + O2 <=> alpha-ketosuccinamic acid + NH3 + H2O2 [Bacillus carotarum]; L-glutamine + H2O + O2 <=> 2-oxoglutaramate + NH3 + H2O2 [Bacillus carotarum]; L-leucine + H2O + O2 -> 4-methyl-2-oxopentanoic acid + NH3 + H2O2 [Bacillus carotarum, Bacillus carotarum 2Pfa]; L-lysine + H2O + O2 -> 6-amino-2-oxohexanoic acid + NH3 + H2O2 [Bacillus carotarum]; L-methionine + H2O + O2 -> 4-methylsulfanyl-2-oxobutanoate + NH3 + H2O2 [Bacillus carotarum, Bacillus carotarum 2Pfa]; L-phenylalanine + H2O + O2 -> phenylpyruvate + NH3 + H2O2 [Bacillus carotarum, Bacillus carotarum 2Pfa]
Cofactors: FAD (2 mol of FAD per mol of enzyme) [Bacillus carotarum]
KM: 0.037 mM for L-arginine [Bacillus carotarum]; 0.259 mM for L-asparagine [Bacillus carotarum]; 0.34 mM for L-glutamine [Bacillus carotarum]
Subunits: dimer (2 * 54000, SDS-PAGE) [Bacillus carotarum]
Molecular weight: 54000 Da (2 * 54000, SDS-PAGE) [Bacillus carotarum]; 102000-115000 Da (gel filtration, native PAGE) [Bacillus carotarum]
pH optimum: 8-8.5 (L-phenylalanine) [Bacillus carotarum]
pH range: 4.5-10.5 [Bacillus carotarum]
Temperature optimum: 50 °C [Bacillus carotarum]
Storage: -20°C, 4 months, no loss of activity [Bacillus carotarum]; 4°C, 4 months, no loss of activity [Bacillus carotarum]

Li, Z.Y.; Yu, T.F.; Lian, C.Y. Purification and characterization of L-amino acid oxidase from king cobra (Ophiophagus hannah) venom and its effects on human platelet aggregation (1994), Toxicon, 32, 1349-1358.
Organisms: Ophiophagus hannah
Substrates and products: L-amino acid + H2O + O2 -> 2-oxo acid + NH3 + H2O2; induces human platelet aggregation
Subunits: dimer (2 * 65000-70000, SDS-PAGE)
Molecular weight: 135000 Da (gel filtration)

Ahn, M.Y.; Lee, B.M.; Kim, Y.S. Characterization and cytotoxicity of L-amino acid oxidase from the venom of king cobra (Ophiophagus hannah) (1997), Int. J. Biochem. Cell Biol., 29, 911-919.
Organisms: Ophiophagus hannah
Substrates and products: cytotoxic to different cell lines, resulting in loss of ability in attachment and inhibition of cell proliferation; products: (not stated)
Post-translational modification: glycoprotein
Subunits: dimer 2 * 65000-70000, SDS-PAGE
Molecular weight: 150000 gel filtration

Geueke, B.; Hummel, W. A new bacterial L-amino acid oxidase with a broad substrate specificity: purification and characterization (2002), Enzyme Microb. Technol., 31, 77-87.
Organisms: Rhodococcus opacus
Protein: Q8VPD4 (DSM 43250, one of the best L-AAO producer)
Substrates and products: DL-3-(1-pyridyl)alanine + H2O + O2 -> 3-(1-pyridyl)pyruvate + NH3 + H2O2 (24% of the activity compared to L-alanine); DL-4-fluorophenylalanine + H2O + O2 -> (4-fluorophenyl)pyruvate + NH3 + H2O2 (25% of the activity compared to L-alanine); DL-homophenylalanine + H2O + O2 -> 2-oxo-4-phenylbutanoic acid + NH3 + H2O2 (50% of the activity compared to L-alanine); DL-norleucine + H2O + O2 -> alpha-ketocaproate + NH3 + H2O2 (73% of the activity compared to L-alanine); DL-O-methylserine + H2O + O2 -> ? + NH3 + H2O2 (99% of the activity compared to L-alanine); DL-phenylseine + H2O + O2 -> ? + NH3 + H2O2 (8% of the activity compared to L-alanine); L-2,3-diaminopropionic acid + H2O + O2 -> ? + NH3 + H2O2 (71% of the activity compared to L-alanine); L-2,4-diaminobutyric acid + H2O + O2 -> 4-amino-2-oxobutanoate + NH3 + H2O2 (100% of the activity compared to L-alanine); L-2-amino-4,4-dimethylvaleric acid + H2O + O2 -> 4,4-dimethyl-2-oxopentanoic acid + NH3 + H2O2 (46% of the activity compared to L-alanine); L-2-amino-5,5-dimethylhexanoic acid + H2O + O2 -> 5,5-dimethyl-2-oxohexanoic acid + NH3 + H2O2 (44% of the activity compared to L-alanine); L-2-chlorophenylalanine + H2O + O2 -> (2-chlorophenyl)pyruvate + NH3 + H2O2 (24% of the activity compared to L-alanine); L-3-(1-naphthyl)alanine + H2O + O2 -> 3-(1-naphthyl)pyruvate + NH3 + H2O2 (109% of the activity compared to L-alanine); L-4-aminophenylalanine + H2O + O2 -> (4-aminophenyl)pyruvate + NH3 + H2O2 (16% of the activity compared to L-alanine); L-4-chlorophenylalanine + H2O + O2 -> (4-chlorophenyl)pyruvate + NH3 + H2O2 (9% of the activity compared to L-alanine); L-4-nitrophenylalanine + H2O + O2 -> (4-nitrophenyl)pyruvate + NH3 + H2O2 (30% of the activity compared to L-alanine); L-alanine + H2O + O2 -> 2-oxopropanoic acid + NH3 + H2O2 (highly enantioselective enzyme with a broad substrate specificity); L-arginine + H2O + O2 -> 2-oxo-5-guanidinovaleric acid + NH3 + H2O2 (70% of the activity compared to L-alanine); L-asparagine + H2O + O2 -> alpha-ketosuccinamic acid + NH3 + H2O2 (97% of the activity compared to L-alanine); L-aspartic acid + H2O + O2 -> oxaloacetate + NH3 + H2O2 (11% of the activity compared to L-alanine); L-citrulline + H2O + O2 -> N-carbamoyl-5-amino-2-oxopentanoic acid + NH3 + H2O2 (74% of the activity compared to L-alanine); L-cysteic acid + H2O + O2 -> ? + NH3 + H2O2 (34% of the activity compared to L-alanine); L-cystine + H2O + O2 -> 2-oxo-3-mercaptopropanoic acid + NH3 + H2O2 (104% of the activity compared to L-alanine); L-glutamic acid + H2O + O2 -> 2-oxoglutarate + NH3 + H2O2 (52% of the activity compared to L-alanine); L-glutamine + H2O + O2 -> 5-amino-2,5-dioxopentanoate + NH3 + H2O2 (52% of the activity compared to L-alanine); L-histidine + H2O + O2 -> 3-(1H-imidazol-4-yl)-2-oxopropionic acid + NH3 + H2O2 (36% of the activity compared to L-alanine); L-homocysteine thiolactone + H2O + O2 -> ? + NH3 + H2O2 (23% of the activity compared to L-alanine); L-homoserine lactone + H2O + O2 -> ? + NH3 + H2O2 (66% of the activity compared to L-alanine); L-isoleucine + H2O + O2 -> alpha-keto-beta-methyl-pentanoic acid + NH3 + H2O2 (45% of the activity compared to L-alanine); L-leucine + H2O + O2 -> 4-methyl-2-oxopentanoic acid + NH3 + H2O2 (68% of the activity compared to L-alanine); L-lysine + H2O + O2 -> 6-amino-2-oxohexanoic acid + NH3 + H2O2 (55% of the activity compared to L-alanine); L-methionine + H2O + O2 -> 4-methylsulfanyl-2-oxobutanoate + NH3 + H2O2 (72% of the activity compared to L-alanine); L-norleucine + H2O + O2 <=> 2-oxohexanoate + NH3 + H2O2; L-ornithine + H2O + O2 -> 2-oxo-5-aminopentanoate + NH3 + H2O2 (117% of the activity compared to L-alanine); L-phenylalanine + H2O + O2 -> phenylpyruvate + NH3 + H2O2 (53% of the activity compared to L-alanine); L-phenylglycine + H2O + O2 -> phenylacetate + NH3 + H2O2 (5% of the activity compared to L-alanine); L-serine + H2O + O2 -> 2-oxo-3-hydroxypropionic acid + NH3 + H2O2 (72% of the activity compared to L-alanine)
Substrates and products: L-tryptophan + H2O + O2 -> indole-3-pyruvate + NH3 + H2O2 (12% of the activity compared to L-alanine); L-tyrosine + H2O + O2 -> p-hydroxyphenylpyruvate + NH3 + H2O2 (54% of the activity compared to L-alanine); L-valine + H2O + O2 -> 2-oxoisovalerate + NH3 + H2O2 (32% of the activity compared to L-alanine); Nepsilon-acetyl-L-lysine + H2O + O2 -> 6-acetylamino-2-oxohexanoic acid + NH3 + H2O2 (46% of the activity compared to L-alanine)
Cofactors: FAD (a homodimer complex containing 2 FAD molecules)
Inhibitors (-): glycine (activity strongly decreased in glycine/NaOH-buffer, competitive inhibition, no inhibition, when 10 mM L-phenylanalnine is used as substrate); L-arginine (pH 7.6, 30°C); L-citrulline (pH 7.6, 30°C); L-leucine (pH 7.6, 30°C); L-lysine (pH 7.6, 30°C); L-methionine (pH 7.6, 30°C); L-norleucine (pH 7.6, 30°C); L-ornithine (pH 7.6, 30°C); L-phenylalanine (pH 7.6, 30°C); L-serine (pH 7.6, 30°C); L-tyrosine (pH 7.6, 30°C)
Ki: 1.06 mM for L-tyrosine (pH 7.6, 30°C); 2.28 mM for L-phenylalanine (pH 7.6, 30°C); 2.91 mM for L-norleucine (pH 7.6, 30°C); 4.5 mM for glycine (pH 7.6, 30°C); 5.42 mM for L-arginine (pH 7.6, 30°C); 5.69 mM for L-leucine (pH 7.6, 30°C); 6.84 mM for L-methionine (pH 7.6, 30°C); 12.5 mM for L-ornithine (pH 7.6, 30°C); 20.6 mM for L-citrulline (pH 7.6, 30°C); 63.7 mM for L-lysine (pH 7.6, 30°C); 192 mM for L-serine (pH 7.6, 30°C)
KM: 0.015 mM for L-lysine (pH 7.6, 30°C); 0.019 mM for L-tyrosine (pH 7.6, 30°C); 0.022 mM for L-phenylalanine (pH 7.6, 30°C); 0.026 mM for L-norleucine (pH 7.6, 30°C); 0.026 mM for L-citrulline (pH 7.6, 30°C); 0.028 mM for L-leucine (pH 7.6, 30°C); 0.028 mM for L-asparagine (pH 7.6, 30°C); 0.034 mM for L-ornithine (pH 7.6, 30°C); 0.039 mM for L-methionine (pH 7.6, 30°C); 0.07 mM for L-arginine (pH 7.6, 30°C); 0.085 mM for L-glutamine (pH 7.6, 30°C); 0.274 mM for L-alanine (pH 7.6, 30°C); 0.411 mM for L-Glutamic acid (pH 7.6, 30°C); 1.36 mM for L-serine (pH 7.6, 30°C); 3.73 mM for L-valine (pH 7.6, 30°C); 5.11 mM for L-isoleucine (pH 7.6, 30°C)
Specific activity: 4.6 µmol/min/mg (homogenous enzyme, L-alanine as susbtrate, 30°C, pH 7.6)
Subunits: dimer (2 * 53000, SDS-PAGE, 2 * 54000, MALDI-TOF/MS, correlates with a homodimer containing 2 FAD molecules)
Molecular weight: 53000 Da (2 * 53000, SDS-PAGE, 2 * 54000, MALDI-TOF/MS, correlates with a homodimer containing 2 FAD molecules); 54000 Da (2 * 53000, SDS-PAGE, 2 * 54000, MALDI-TOF/MS, correlates with a homodimer containing 2 FAD molecules); 99000 Da (gel filtration); 104000 Da (MALDI-TOF/MS)
pH optimum: 8-9 (for 10 mM L-alanine, L-leucine, L-phenylalanine, the pH-profiles are almost identical)
pH range: 4-11 (L-phenylalanine as substrate, pH 4: ca. 10% of the activity, pH 11: ca. 60% of the activity); 4.5-10.5 (L-alanine as substrate, pH 4.5, ca. 3% of the activity, pH 10.5, ca. 30% of the activity)
pI: 4.8 (isoelectric focusing, using a narrow pH-range of 4-6)
Thermal stability: 25-50 °C (inactivation in 50 mM triethylamine/HCl buffer, pH 7.6 in the same range as 50 mM potassium-phosphate buffer pH 6.6); 30 °C (incubation for 30 min with 0.28 M H2O2 results in 50% inactivation); 37 °C (t1/2: 35 min, increases more than 20fold by incubating the L-AAO in glycine/NaOH buffer: 938 min, potassium phosphate buffer t1/2: 44 min)
Stability: freezing at -18°C without addition of glycerol inactivates the enzyme; stability of the enzyme can be increased by storage or incubation of the enzyme in glycine/NaOH buffer
Storage: -18°C, 50 mM glycine/NaOH buffer, pH 8.6, 50% glycerol, stable for several months, withou glycerol inactivation; 4°C, 50 mM glycine/NaOH buffer, pH 8.6, stable for several months
Purification: to homogeneity, recovery of 68% and 144fold
Names used: L-AAO; L-amino acid:O2 oxidoreductase (deaminating)